2,4,5,2',5'-pentachlorobiphenyl (part 14 of 17)
Mus musculus, Comparative Toxicogenomics Database, MeSH C009828

- [2,4,4'-trichlorobiphenyl co-treated with 2,5,2',5'-tetrachlorobiphenyl co-treated with 2,4,5,2',5'-pentachlorobiphenyl co-treated with 2,2',3',4,4',5-hexachlorobiphenyl co-treated with 2,4,5,2',4',5'-hexachlorobiphenyl co-treated with PCB 180] results in decreased expression of SCN4B mRNA (PMID 25510870)
- [2,4,4'-trichlorobiphenyl co-treated with 2,5,2',5'-tetrachlorobiphenyl co-treated with 2,4,5,2',5'-pentachlorobiphenyl co-treated with 2,2',3',4,4',5-hexachlorobiphenyl co-treated with 2,4,5,2',4',5'-hexachlorobiphenyl co-treated with PCB 180] results in increased expression of SCNN1A mRNA (PMID 25510870)
- [2,4,4'-trichlorobiphenyl co-treated with 2,5,2',5'-tetrachlorobiphenyl co-treated with 2,4,5,2',5'-pentachlorobiphenyl co-treated with 2,2',3',4,4',5-hexachlorobiphenyl co-treated with 2,4,5,2',4',5'-hexachlorobiphenyl co-treated with PCB 180] results in decreased expression of SCP2D1 mRNA (PMID 25510870)
- [2,4,4'-trichlorobiphenyl co-treated with 2,5,2',5'-tetrachlorobiphenyl co-treated with 2,4,5,2',5'-pentachlorobiphenyl co-treated with 2,2',3',4,4',5-hexachlorobiphenyl co-treated with 2,4,5,2',4',5'-hexachlorobiphenyl co-treated with PCB 180] results in increased expression of SCRT2 mRNA (PMID 25510870)
- [2,4,4'-trichlorobiphenyl co-treated with 2,5,2',5'-tetrachlorobiphenyl co-treated with 2,4,5,2',5'-pentachlorobiphenyl co-treated with 2,2',3',4,4',5-hexachlorobiphenyl co-treated with 2,4,5,2',4',5'-hexachlorobiphenyl co-treated with PCB 180] results in decreased expression of SCX mRNA (PMID 25510870)
- [2,4,4'-trichlorobiphenyl co-treated with 2,5,2',5'-tetrachlorobiphenyl co-treated with 2,4,5,2',5'-pentachlorobiphenyl co-treated with 2,2',3',4,4',5-hexachlorobiphenyl co-treated with 2,4,5,2',4',5'-hexachlorobiphenyl co-treated with PCB 180] results in decreased expression of SEBOX mRNA (PMID 25510870)
- [2,4,4'-trichlorobiphenyl co-treated with 2,5,2',5'-tetrachlorobiphenyl co-treated with 2,4,5,2',5'-pentachlorobiphenyl co-treated with 2,2',3',4,4',5-hexachlorobiphenyl co-treated with 2,4,5,2',4',5'-hexachlorobiphenyl co-treated with PCB 180] results in decreased expression of SEC16B mRNA (PMID 25510870)
- [2,4,4'-trichlorobiphenyl co-treated with 2,5,2',5'-tetrachlorobiphenyl co-treated with 2,4,5,2',5'-pentachlorobiphenyl co-treated with 2,2',3',4,4',5-hexachlorobiphenyl co-treated with 2,4,5,2',4',5'-hexachlorobiphenyl co-treated with PCB 180] results in decreased expression of SELP mRNA (PMID 25510870)
- [2,4,4'-trichlorobiphenyl co-treated with 2,5,2',5'-tetrachlorobiphenyl co-treated with 2,4,5,2',5'-pentachlorobiphenyl co-treated with 2,2',3',4,4',5-hexachlorobiphenyl co-treated with 2,4,5,2',4',5'-hexachlorobiphenyl co-treated with PCB 180] results in decreased expression of SEMA3A mRNA (PMID 25510870)
- [2,4,4'-trichlorobiphenyl co-treated with 2,5,2',5'-tetrachlorobiphenyl co-treated with 2,4,5,2',5'-pentachlorobiphenyl co-treated with 2,2',3',4,4',5-hexachlorobiphenyl co-treated with 2,4,5,2',4',5'-hexachlorobiphenyl co-treated with PCB 180] results in increased expression of SEMA6A mRNA (PMID 25510870)
- [2,4,4'-trichlorobiphenyl co-treated with 2,5,2',5'-tetrachlorobiphenyl co-treated with 2,4,5,2',5'-pentachlorobiphenyl co-treated with 2,2',3',4,4',5-hexachlorobiphenyl co-treated with 2,4,5,2',4',5'-hexachlorobiphenyl co-treated with PCB 180] results in increased expression of SENP1 mRNA (PMID 25510870)
- [2,4,4'-trichlorobiphenyl co-treated with 2,5,2',5'-tetrachlorobiphenyl co-treated with 2,4,5,2',5'-pentachlorobiphenyl co-treated with 2,2',3',4,4',5-hexachlorobiphenyl co-treated with 2,4,5,2',4',5'-hexachlorobiphenyl co-treated with PCB 180] results in increased expression of SERINC2 mRNA (PMID 25510870)
- [2,4,4'-trichlorobiphenyl co-treated with 2,5,2',5'-tetrachlorobiphenyl co-treated with 2,4,5,2',5'-pentachlorobiphenyl co-treated with 2,2',3',4,4',5-hexachlorobiphenyl co-treated with 2,4,5,2',4',5'-hexachlorobiphenyl co-treated with PCB 180] results in decreased expression of SERPINB9C mRNA (PMID 25510870)
- [2,4,4'-trichlorobiphenyl co-treated with 2,5,2',5'-tetrachlorobiphenyl co-treated with 2,4,5,2',5'-pentachlorobiphenyl co-treated with 2,2',3',4,4',5-hexachlorobiphenyl co-treated with 2,4,5,2',4',5'-hexachlorobiphenyl co-treated with PCB 180] results in increased expression of SERPING1 mRNA (PMID 25510870)
- [2,4,4'-trichlorobiphenyl co-treated with 2,5,2',5'-tetrachlorobiphenyl co-treated with 2,4,5,2',5'-pentachlorobiphenyl co-treated with 2,2',3',4,4',5-hexachlorobiphenyl co-treated with 2,4,5,2',4',5'-hexachlorobiphenyl co-treated with PCB 180] results in increased expression of SETBP1 mRNA (PMID 25510870)
- [2,4,4'-trichlorobiphenyl co-treated with 2,5,2',5'-tetrachlorobiphenyl co-treated with 2,4,5,2',5'-pentachlorobiphenyl co-treated with 2,2',3',4,4',5-hexachlorobiphenyl co-treated with 2,4,5,2',4',5'-hexachlorobiphenyl co-treated with PCB 180] results in increased expression of SFRP1 mRNA (PMID 25510870)
- [2,4,4'-trichlorobiphenyl co-treated with 2,5,2',5'-tetrachlorobiphenyl co-treated with 2,4,5,2',5'-pentachlorobiphenyl co-treated with 2,2',3',4,4',5-hexachlorobiphenyl co-treated with 2,4,5,2',4',5'-hexachlorobiphenyl co-treated with PCB 180] results in increased expression of SFXN2 mRNA (PMID 25510870)
- [2,4,4'-trichlorobiphenyl co-treated with 2,5,2',5'-tetrachlorobiphenyl co-treated with 2,4,5,2',5'-pentachlorobiphenyl co-treated with 2,2',3',4,4',5-hexachlorobiphenyl co-treated with 2,4,5,2',4',5'-hexachlorobiphenyl co-treated with PCB 180] results in increased expression of SGMS1 mRNA (PMID 25510870)
- [2,4,4'-trichlorobiphenyl co-treated with 2,5,2',5'-tetrachlorobiphenyl co-treated with 2,4,5,2',5'-pentachlorobiphenyl co-treated with 2,2',3',4,4',5-hexachlorobiphenyl co-treated with 2,4,5,2',4',5'-hexachlorobiphenyl co-treated with PCB 180] results in increased expression of SGO1 mRNA (PMID 25510870)
- [2,4,4'-trichlorobiphenyl co-treated with 2,5,2',5'-tetrachlorobiphenyl co-treated with 2,4,5,2',5'-pentachlorobiphenyl co-treated with 2,2',3',4,4',5-hexachlorobiphenyl co-treated with 2,4,5,2',4',5'-hexachlorobiphenyl co-treated with PCB 180] results in decreased expression of SGSM2 mRNA (PMID 25510870)
- [2,4,4'-trichlorobiphenyl co-treated with 2,5,2',5'-tetrachlorobiphenyl co-treated with 2,4,5,2',5'-pentachlorobiphenyl co-treated with 2,2',3',4,4',5-hexachlorobiphenyl co-treated with 2,4,5,2',4',5'-hexachlorobiphenyl co-treated with PCB 180] results in decreased expression of SGSM3 mRNA (PMID 25510870)
- [2,4,4'-trichlorobiphenyl co-treated with 2,5,2',5'-tetrachlorobiphenyl co-treated with 2,4,5,2',5'-pentachlorobiphenyl co-treated with 2,2',3',4,4',5-hexachlorobiphenyl co-treated with 2,4,5,2',4',5'-hexachlorobiphenyl co-treated with PCB 180] results in increased expression of SH3RF3 mRNA (PMID 25510870)
- [2,4,4'-trichlorobiphenyl co-treated with 2,5,2',5'-tetrachlorobiphenyl co-treated with 2,4,5,2',5'-pentachlorobiphenyl co-treated with 2,2',3',4,4',5-hexachlorobiphenyl co-treated with 2,4,5,2',4',5'-hexachlorobiphenyl co-treated with PCB 180] results in decreased expression of SHANK1 mRNA (PMID 25510870)
- [2,4,4'-trichlorobiphenyl co-treated with 2,5,2',5'-tetrachlorobiphenyl co-treated with 2,4,5,2',5'-pentachlorobiphenyl co-treated with 2,2',3',4,4',5-hexachlorobiphenyl co-treated with 2,4,5,2',4',5'-hexachlorobiphenyl co-treated with PCB 180] results in decreased expression of SHANK2 mRNA (PMID 25510870)
- [2,4,4'-trichlorobiphenyl co-treated with 2,5,2',5'-tetrachlorobiphenyl co-treated with 2,4,5,2',5'-pentachlorobiphenyl co-treated with 2,2',3',4,4',5-hexachlorobiphenyl co-treated with 2,4,5,2',4',5'-hexachlorobiphenyl co-treated with PCB 180] results in increased expression of SHCBP1 mRNA (PMID 25510870)
- [2,4,4'-trichlorobiphenyl co-treated with 2,5,2',5'-tetrachlorobiphenyl co-treated with 2,4,5,2',5'-pentachlorobiphenyl co-treated with 2,2',3',4,4',5-hexachlorobiphenyl co-treated with 2,4,5,2',4',5'-hexachlorobiphenyl co-treated with PCB 180] results in increased expression of SHE mRNA (PMID 25510870)
- [2,4,4'-trichlorobiphenyl co-treated with 2,5,2',5'-tetrachlorobiphenyl co-treated with 2,4,5,2',5'-pentachlorobiphenyl co-treated with 2,2',3',4,4',5-hexachlorobiphenyl co-treated with 2,4,5,2',4',5'-hexachlorobiphenyl co-treated with PCB 180] results in increased expression of SHISAL2B mRNA (PMID 25510870)
- [2,4,4'-trichlorobiphenyl co-treated with 2,5,2',5'-tetrachlorobiphenyl co-treated with 2,4,5,2',5'-pentachlorobiphenyl co-treated with 2,2',3',4,4',5-hexachlorobiphenyl co-treated with 2,4,5,2',4',5'-hexachlorobiphenyl co-treated with PCB 180] results in decreased expression of SIGLECH mRNA (PMID 25510870)
- [2,4,4'-trichlorobiphenyl co-treated with 2,5,2',5'-tetrachlorobiphenyl co-treated with 2,4,5,2',5'-pentachlorobiphenyl co-treated with 2,2',3',4,4',5-hexachlorobiphenyl co-treated with 2,4,5,2',4',5'-hexachlorobiphenyl co-treated with PCB 180] results in increased expression of SIRPB1A mRNA (PMID 25510870)
- [2,4,4'-trichlorobiphenyl co-treated with 2,5,2',5'-tetrachlorobiphenyl co-treated with 2,4,5,2',5'-pentachlorobiphenyl co-treated with 2,2',3',4,4',5-hexachlorobiphenyl co-treated with 2,4,5,2',4',5'-hexachlorobiphenyl co-treated with PCB 180] results in increased expression of SIRPB1B mRNA (PMID 25510870)
- [2,4,4'-trichlorobiphenyl co-treated with 2,5,2',5'-tetrachlorobiphenyl co-treated with 2,4,5,2',5'-pentachlorobiphenyl co-treated with 2,2',3',4,4',5-hexachlorobiphenyl co-treated with 2,4,5,2',4',5'-hexachlorobiphenyl co-treated with PCB 180] results in increased expression of SKA1 mRNA (PMID 25510870)
- [2,4,4'-trichlorobiphenyl co-treated with 2,5,2',5'-tetrachlorobiphenyl co-treated with 2,4,5,2',5'-pentachlorobiphenyl co-treated with 2,2',3',4,4',5-hexachlorobiphenyl co-treated with 2,4,5,2',4',5'-hexachlorobiphenyl co-treated with PCB 180] results in increased expression of SKA3 mRNA (PMID 25510870)
- [2,4,4'-trichlorobiphenyl co-treated with 2,5,2',5'-tetrachlorobiphenyl co-treated with 2,4,5,2',5'-pentachlorobiphenyl co-treated with 2,2',3',4,4',5-hexachlorobiphenyl co-treated with 2,4,5,2',4',5'-hexachlorobiphenyl co-treated with PCB 180] results in increased expression of SKINT3 mRNA (PMID 25510870)
- [2,4,4'-trichlorobiphenyl co-treated with 2,5,2',5'-tetrachlorobiphenyl co-treated with 2,4,5,2',5'-pentachlorobiphenyl co-treated with 2,2',3',4,4',5-hexachlorobiphenyl co-treated with 2,4,5,2',4',5'-hexachlorobiphenyl co-treated with PCB 180] results in decreased expression of SLC12A8 mRNA (PMID 25510870)
- [2,4,4'-trichlorobiphenyl co-treated with 2,5,2',5'-tetrachlorobiphenyl co-treated with 2,4,5,2',5'-pentachlorobiphenyl co-treated with 2,2',3',4,4',5-hexachlorobiphenyl co-treated with 2,4,5,2',4',5'-hexachlorobiphenyl co-treated with PCB 180] results in decreased expression of SLC16A7 mRNA (PMID 25510870)
- [2,4,4'-trichlorobiphenyl co-treated with 2,5,2',5'-tetrachlorobiphenyl co-treated with 2,4,5,2',5'-pentachlorobiphenyl co-treated with 2,2',3',4,4',5-hexachlorobiphenyl co-treated with 2,4,5,2',4',5'-hexachlorobiphenyl co-treated with PCB 180] results in decreased expression of SLC16A8 mRNA (PMID 25510870)
- [2,4,4'-trichlorobiphenyl co-treated with 2,5,2',5'-tetrachlorobiphenyl co-treated with 2,4,5,2',5'-pentachlorobiphenyl co-treated with 2,2',3',4,4',5-hexachlorobiphenyl co-treated with 2,4,5,2',4',5'-hexachlorobiphenyl co-treated with PCB 180] results in increased expression of SLC17A6 mRNA (PMID 25510870)
- [2,4,4'-trichlorobiphenyl co-treated with 2,5,2',5'-tetrachlorobiphenyl co-treated with 2,4,5,2',5'-pentachlorobiphenyl co-treated with 2,2',3',4,4',5-hexachlorobiphenyl co-treated with 2,4,5,2',4',5'-hexachlorobiphenyl co-treated with PCB 180] results in increased expression of SLC18A2 mRNA (PMID 25510870)
- [2,4,4'-trichlorobiphenyl co-treated with 2,5,2',5'-tetrachlorobiphenyl co-treated with 2,4,5,2',5'-pentachlorobiphenyl co-treated with 2,2',3',4,4',5-hexachlorobiphenyl co-treated with 2,4,5,2',4',5'-hexachlorobiphenyl co-treated with PCB 180] results in increased expression of SLC1A5 mRNA (PMID 25510870)
- [2,4,4'-trichlorobiphenyl co-treated with 2,5,2',5'-tetrachlorobiphenyl co-treated with 2,4,5,2',5'-pentachlorobiphenyl co-treated with 2,2',3',4,4',5-hexachlorobiphenyl co-treated with 2,4,5,2',4',5'-hexachlorobiphenyl co-treated with PCB 180] results in decreased expression of SLC1A6 mRNA (PMID 25510870)
- [2,4,4'-trichlorobiphenyl co-treated with 2,5,2',5'-tetrachlorobiphenyl co-treated with 2,4,5,2',5'-pentachlorobiphenyl co-treated with 2,2',3',4,4',5-hexachlorobiphenyl co-treated with 2,4,5,2',4',5'-hexachlorobiphenyl co-treated with PCB 180] results in decreased expression of SLC22A6 mRNA (PMID 25510870)
- [2,4,4'-trichlorobiphenyl co-treated with 2,5,2',5'-tetrachlorobiphenyl co-treated with 2,4,5,2',5'-pentachlorobiphenyl co-treated with 2,2',3',4,4',5-hexachlorobiphenyl co-treated with 2,4,5,2',4',5'-hexachlorobiphenyl co-treated with PCB 180] results in increased expression of SLC22A8 mRNA (PMID 25510870)
- [2,4,4'-trichlorobiphenyl co-treated with 2,5,2',5'-tetrachlorobiphenyl co-treated with 2,4,5,2',5'-pentachlorobiphenyl co-treated with 2,2',3',4,4',5-hexachlorobiphenyl co-treated with 2,4,5,2',4',5'-hexachlorobiphenyl co-treated with PCB 180] results in increased expression of SLC25A27 mRNA (PMID 25510870)
- [2,4,4'-trichlorobiphenyl co-treated with 2,5,2',5'-tetrachlorobiphenyl co-treated with 2,4,5,2',5'-pentachlorobiphenyl co-treated with 2,2',3',4,4',5-hexachlorobiphenyl co-treated with 2,4,5,2',4',5'-hexachlorobiphenyl co-treated with PCB 180] results in increased expression of SLC29A1 mRNA (PMID 25510870)
- [2,4,4'-trichlorobiphenyl co-treated with 2,5,2',5'-tetrachlorobiphenyl co-treated with 2,4,5,2',5'-pentachlorobiphenyl co-treated with 2,2',3',4,4',5-hexachlorobiphenyl co-treated with 2,4,5,2',4',5'-hexachlorobiphenyl co-treated with PCB 180] results in decreased expression of SLC32A1 mRNA (PMID 25510870)
- [2,4,4'-trichlorobiphenyl co-treated with 2,5,2',5'-tetrachlorobiphenyl co-treated with 2,4,5,2',5'-pentachlorobiphenyl co-treated with 2,2',3',4,4',5-hexachlorobiphenyl co-treated with 2,4,5,2',4',5'-hexachlorobiphenyl co-treated with PCB 180] results in decreased expression of SLC35F3 mRNA (PMID 25510870)
- [2,4,4'-trichlorobiphenyl co-treated with 2,5,2',5'-tetrachlorobiphenyl co-treated with 2,4,5,2',5'-pentachlorobiphenyl co-treated with 2,2',3',4,4',5-hexachlorobiphenyl co-treated with 2,4,5,2',4',5'-hexachlorobiphenyl co-treated with PCB 180] results in decreased expression of SLC38A10 mRNA (PMID 25510870)
- [2,4,4'-trichlorobiphenyl co-treated with 2,5,2',5'-tetrachlorobiphenyl co-treated with 2,4,5,2',5'-pentachlorobiphenyl co-treated with 2,2',3',4,4',5-hexachlorobiphenyl co-treated with 2,4,5,2',4',5'-hexachlorobiphenyl co-treated with PCB 180] results in increased expression of SLC38A9 mRNA (PMID 25510870)
- [2,4,4'-trichlorobiphenyl co-treated with 2,5,2',5'-tetrachlorobiphenyl co-treated with 2,4,5,2',5'-pentachlorobiphenyl co-treated with 2,2',3',4,4',5-hexachlorobiphenyl co-treated with 2,4,5,2',4',5'-hexachlorobiphenyl co-treated with PCB 180] results in increased expression of SLC39A10 mRNA (PMID 25510870)
- [2,4,4'-trichlorobiphenyl co-treated with 2,5,2',5'-tetrachlorobiphenyl co-treated with 2,4,5,2',5'-pentachlorobiphenyl co-treated with 2,2',3',4,4',5-hexachlorobiphenyl co-treated with 2,4,5,2',4',5'-hexachlorobiphenyl co-treated with PCB 180] results in increased expression of SLC46A2 mRNA (PMID 25510870)
- [2,4,4'-trichlorobiphenyl co-treated with 2,5,2',5'-tetrachlorobiphenyl co-treated with 2,4,5,2',5'-pentachlorobiphenyl co-treated with 2,2',3',4,4',5-hexachlorobiphenyl co-treated with 2,4,5,2',4',5'-hexachlorobiphenyl co-treated with PCB 180] results in decreased expression of SLC4A10 mRNA (PMID 25510870)
- [2,4,4'-trichlorobiphenyl co-treated with 2,5,2',5'-tetrachlorobiphenyl co-treated with 2,4,5,2',5'-pentachlorobiphenyl co-treated with 2,2',3',4,4',5-hexachlorobiphenyl co-treated with 2,4,5,2',4',5'-hexachlorobiphenyl co-treated with PCB 180] results in decreased expression of SLC4A5 mRNA (PMID 25510870)
- [2,4,4'-trichlorobiphenyl co-treated with 2,5,2',5'-tetrachlorobiphenyl co-treated with 2,4,5,2',5'-pentachlorobiphenyl co-treated with 2,2',3',4,4',5-hexachlorobiphenyl co-treated with 2,4,5,2',4',5'-hexachlorobiphenyl co-treated with PCB 180] results in decreased expression of SLC51B mRNA (PMID 25510870)
- [2,4,4'-trichlorobiphenyl co-treated with 2,5,2',5'-tetrachlorobiphenyl co-treated with 2,4,5,2',5'-pentachlorobiphenyl co-treated with 2,2',3',4,4',5-hexachlorobiphenyl co-treated with 2,4,5,2',4',5'-hexachlorobiphenyl co-treated with PCB 180] results in decreased expression of SLC5A1 mRNA (PMID 25510870)
- [2,4,4'-trichlorobiphenyl co-treated with 2,5,2',5'-tetrachlorobiphenyl co-treated with 2,4,5,2',5'-pentachlorobiphenyl co-treated with 2,2',3',4,4',5-hexachlorobiphenyl co-treated with 2,4,5,2',4',5'-hexachlorobiphenyl co-treated with PCB 180] results in increased expression of SLC5A5 mRNA (PMID 25510870)
- [2,4,4'-trichlorobiphenyl co-treated with 2,5,2',5'-tetrachlorobiphenyl co-treated with 2,4,5,2',5'-pentachlorobiphenyl co-treated with 2,2',3',4,4',5-hexachlorobiphenyl co-treated with 2,4,5,2',4',5'-hexachlorobiphenyl co-treated with PCB 180] results in increased expression of SLC6A2 mRNA (PMID 25510870)
- [2,4,4'-trichlorobiphenyl co-treated with 2,5,2',5'-tetrachlorobiphenyl co-treated with 2,4,5,2',5'-pentachlorobiphenyl co-treated with 2,2',3',4,4',5-hexachlorobiphenyl co-treated with 2,4,5,2',4',5'-hexachlorobiphenyl co-treated with PCB 180] results in increased expression of SLC7A1 mRNA (PMID 25510870)
- [2,4,4'-trichlorobiphenyl co-treated with 2,5,2',5'-tetrachlorobiphenyl co-treated with 2,4,5,2',5'-pentachlorobiphenyl co-treated with 2,2',3',4,4',5-hexachlorobiphenyl co-treated with 2,4,5,2',4',5'-hexachlorobiphenyl co-treated with PCB 180] results in decreased expression of SLC7A5 mRNA (PMID 25510870)
- [2,4,4'-trichlorobiphenyl co-treated with 2,5,2',5'-tetrachlorobiphenyl co-treated with 2,4,5,2',5'-pentachlorobiphenyl co-treated with 2,2',3',4,4',5-hexachlorobiphenyl co-treated with 2,4,5,2',4',5'-hexachlorobiphenyl co-treated with PCB 180] results in decreased expression of SLC8A1 mRNA (PMID 25510870)
- [2,4,4'-trichlorobiphenyl co-treated with 2,5,2',5'-tetrachlorobiphenyl co-treated with 2,4,5,2',5'-pentachlorobiphenyl co-treated with 2,2',3',4,4',5-hexachlorobiphenyl co-treated with 2,4,5,2',4',5'-hexachlorobiphenyl co-treated with PCB 180] results in decreased expression of SLC8B1 mRNA (PMID 25510870)
- [2,4,4'-trichlorobiphenyl co-treated with 2,5,2',5'-tetrachlorobiphenyl co-treated with 2,4,5,2',5'-pentachlorobiphenyl co-treated with 2,2',3',4,4',5-hexachlorobiphenyl co-treated with 2,4,5,2',4',5'-hexachlorobiphenyl co-treated with PCB 180] results in decreased expression of SLC9A7 mRNA (PMID 25510870)
- [2,4,4'-trichlorobiphenyl co-treated with 2,5,2',5'-tetrachlorobiphenyl co-treated with 2,4,5,2',5'-pentachlorobiphenyl co-treated with 2,2',3',4,4',5-hexachlorobiphenyl co-treated with 2,4,5,2',4',5'-hexachlorobiphenyl co-treated with PCB 180] results in decreased expression of SLCO4A1 mRNA (PMID 25510870)
- [2,4,4'-trichlorobiphenyl co-treated with 2,5,2',5'-tetrachlorobiphenyl co-treated with 2,4,5,2',5'-pentachlorobiphenyl co-treated with 2,2',3',4,4',5-hexachlorobiphenyl co-treated with 2,4,5,2',4',5'-hexachlorobiphenyl co-treated with PCB 180] results in decreased expression of SLITRK4 mRNA (PMID 25510870)
- [2,4,4'-trichlorobiphenyl co-treated with 2,5,2',5'-tetrachlorobiphenyl co-treated with 2,4,5,2',5'-pentachlorobiphenyl co-treated with 2,2',3',4,4',5-hexachlorobiphenyl co-treated with 2,4,5,2',4',5'-hexachlorobiphenyl co-treated with PCB 180] results in increased expression of SMARCD1 mRNA (PMID 25510870)
- [2,4,4'-trichlorobiphenyl co-treated with 2,5,2',5'-tetrachlorobiphenyl co-treated with 2,4,5,2',5'-pentachlorobiphenyl co-treated with 2,2',3',4,4',5-hexachlorobiphenyl co-treated with 2,4,5,2',4',5'-hexachlorobiphenyl co-treated with PCB 180] results in increased expression of SMC2 mRNA (PMID 25510870)
- [2,4,4'-trichlorobiphenyl co-treated with 2,5,2',5'-tetrachlorobiphenyl co-treated with 2,4,5,2',5'-pentachlorobiphenyl co-treated with 2,2',3',4,4',5-hexachlorobiphenyl co-treated with 2,4,5,2',4',5'-hexachlorobiphenyl co-treated with PCB 180] results in decreased expression of SMC2OS mRNA (PMID 25510870)
- [2,4,4'-trichlorobiphenyl co-treated with 2,5,2',5'-tetrachlorobiphenyl co-treated with 2,4,5,2',5'-pentachlorobiphenyl co-treated with 2,2',3',4,4',5-hexachlorobiphenyl co-treated with 2,4,5,2',4',5'-hexachlorobiphenyl co-treated with PCB 180] results in increased expression of SMC4 mRNA (PMID 25510870)
- [2,4,4'-trichlorobiphenyl co-treated with 2,5,2',5'-tetrachlorobiphenyl co-treated with 2,4,5,2',5'-pentachlorobiphenyl co-treated with 2,2',3',4,4',5-hexachlorobiphenyl co-treated with 2,4,5,2',4',5'-hexachlorobiphenyl co-treated with PCB 180] results in increased expression of SMCHD1 mRNA (PMID 25510870)
- [2,4,4'-trichlorobiphenyl co-treated with 2,5,2',5'-tetrachlorobiphenyl co-treated with 2,4,5,2',5'-pentachlorobiphenyl co-treated with 2,2',3',4,4',5-hexachlorobiphenyl co-treated with 2,4,5,2',4',5'-hexachlorobiphenyl co-treated with PCB 180] results in decreased expression of SMIM1 mRNA (PMID 25510870)
- [2,4,4'-trichlorobiphenyl co-treated with 2,5,2',5'-tetrachlorobiphenyl co-treated with 2,4,5,2',5'-pentachlorobiphenyl co-treated with 2,2',3',4,4',5-hexachlorobiphenyl co-treated with 2,4,5,2',4',5'-hexachlorobiphenyl co-treated with PCB 180] results in decreased expression of SMIM15 mRNA (PMID 25510870)
- [2,4,4'-trichlorobiphenyl co-treated with 2,5,2',5'-tetrachlorobiphenyl co-treated with 2,4,5,2',5'-pentachlorobiphenyl co-treated with 2,2',3',4,4',5-hexachlorobiphenyl co-treated with 2,4,5,2',4',5'-hexachlorobiphenyl co-treated with PCB 180] results in decreased expression of SMIM20 mRNA (PMID 25510870)
- [2,4,4'-trichlorobiphenyl co-treated with 2,5,2',5'-tetrachlorobiphenyl co-treated with 2,4,5,2',5'-pentachlorobiphenyl co-treated with 2,2',3',4,4',5-hexachlorobiphenyl co-treated with 2,4,5,2',4',5'-hexachlorobiphenyl co-treated with PCB 180] results in increased expression of SMPD3 mRNA (PMID 25510870)
- [2,4,4'-trichlorobiphenyl co-treated with 2,5,2',5'-tetrachlorobiphenyl co-treated with 2,4,5,2',5'-pentachlorobiphenyl co-treated with 2,2',3',4,4',5-hexachlorobiphenyl co-treated with 2,4,5,2',4',5'-hexachlorobiphenyl co-treated with PCB 180] results in decreased expression of SMPX mRNA (PMID 25510870)
- [2,4,4'-trichlorobiphenyl co-treated with 2,5,2',5'-tetrachlorobiphenyl co-treated with 2,4,5,2',5'-pentachlorobiphenyl co-treated with 2,2',3',4,4',5-hexachlorobiphenyl co-treated with 2,4,5,2',4',5'-hexachlorobiphenyl co-treated with PCB 180] results in decreased expression of SMYD1 mRNA (PMID 25510870)
- [2,4,4'-trichlorobiphenyl co-treated with 2,5,2',5'-tetrachlorobiphenyl co-treated with 2,4,5,2',5'-pentachlorobiphenyl co-treated with 2,2',3',4,4',5-hexachlorobiphenyl co-treated with 2,4,5,2',4',5'-hexachlorobiphenyl co-treated with PCB 180] results in increased expression of SNAPIN mRNA (PMID 25510870)
- [2,4,4'-trichlorobiphenyl co-treated with 2,5,2',5'-tetrachlorobiphenyl co-treated with 2,4,5,2',5'-pentachlorobiphenyl co-treated with 2,2',3',4,4',5-hexachlorobiphenyl co-treated with 2,4,5,2',4',5'-hexachlorobiphenyl co-treated with PCB 180] results in decreased expression of SNHG9 mRNA (PMID 25510870)
- [2,4,4'-trichlorobiphenyl co-treated with 2,5,2',5'-tetrachlorobiphenyl co-treated with 2,4,5,2',5'-pentachlorobiphenyl co-treated with 2,2',3',4,4',5-hexachlorobiphenyl co-treated with 2,4,5,2',4',5'-hexachlorobiphenyl co-treated with PCB 180] results in decreased expression of SNRK mRNA (PMID 25510870)
- [2,4,4'-trichlorobiphenyl co-treated with 2,5,2',5'-tetrachlorobiphenyl co-treated with 2,4,5,2',5'-pentachlorobiphenyl co-treated with 2,2',3',4,4',5-hexachlorobiphenyl co-treated with 2,4,5,2',4',5'-hexachlorobiphenyl co-treated with PCB 180] results in decreased expression of SNRNP35 mRNA (PMID 25510870)
- [2,4,4'-trichlorobiphenyl co-treated with 2,5,2',5'-tetrachlorobiphenyl co-treated with 2,4,5,2',5'-pentachlorobiphenyl co-treated with 2,2',3',4,4',5-hexachlorobiphenyl co-treated with 2,4,5,2',4',5'-hexachlorobiphenyl co-treated with PCB 180] results in decreased expression of SNTG1 mRNA (PMID 25510870)
- [2,4,4'-trichlorobiphenyl co-treated with 2,5,2',5'-tetrachlorobiphenyl co-treated with 2,4,5,2',5'-pentachlorobiphenyl co-treated with 2,2',3',4,4',5-hexachlorobiphenyl co-treated with 2,4,5,2',4',5'-hexachlorobiphenyl co-treated with PCB 180] results in increased expression of SNX29 mRNA (PMID 25510870)
- [2,4,4'-trichlorobiphenyl co-treated with 2,5,2',5'-tetrachlorobiphenyl co-treated with 2,4,5,2',5'-pentachlorobiphenyl co-treated with 2,2',3',4,4',5-hexachlorobiphenyl co-treated with 2,4,5,2',4',5'-hexachlorobiphenyl co-treated with PCB 180] results in increased expression of SOCS2 mRNA (PMID 25510870)
- [2,4,5,2',5'-pentachlorobiphenyl co-treated with 2,4,5,2',4',5'-hexachlorobiphenyl co-treated with PCB 180] results in increased expression of SOCS3 protein (PMID 24978599)
- [2,4,5,2',5'-pentachlorobiphenyl co-treated with 2,4,5,2',4',5'-hexachlorobiphenyl] results in increased expression of SOCS3 protein (PMID 24978599)
- [2,4,5,2',5'-pentachlorobiphenyl co-treated with PCB 180] results in increased expression of SOCS3 protein (PMID 24978599)
- [2,4,4'-trichlorobiphenyl co-treated with 2,5,2',5'-tetrachlorobiphenyl co-treated with 2,4,5,2',5'-pentachlorobiphenyl co-treated with 2,2',3',4,4',5-hexachlorobiphenyl co-treated with 2,4,5,2',4',5'-hexachlorobiphenyl co-treated with PCB 180] results in decreased expression of SOSTDC1 mRNA (PMID 25510870)
- [2,4,4'-trichlorobiphenyl co-treated with 2,5,2',5'-tetrachlorobiphenyl co-treated with 2,4,5,2',5'-pentachlorobiphenyl co-treated with 2,2',3',4,4',5-hexachlorobiphenyl co-treated with 2,4,5,2',4',5'-hexachlorobiphenyl co-treated with PCB 180] results in decreased expression of SOWAHA mRNA (PMID 25510870)
- [2,4,4'-trichlorobiphenyl co-treated with 2,5,2',5'-tetrachlorobiphenyl co-treated with 2,4,5,2',5'-pentachlorobiphenyl co-treated with 2,2',3',4,4',5-hexachlorobiphenyl co-treated with 2,4,5,2',4',5'-hexachlorobiphenyl co-treated with PCB 180] results in increased expression of SOX11 mRNA (PMID 25510870)
- [2,4,4'-trichlorobiphenyl co-treated with 2,5,2',5'-tetrachlorobiphenyl co-treated with 2,4,5,2',5'-pentachlorobiphenyl co-treated with 2,2',3',4,4',5-hexachlorobiphenyl co-treated with 2,4,5,2',4',5'-hexachlorobiphenyl co-treated with PCB 180] results in increased expression of SOX14 mRNA (PMID 25510870)
- [2,4,4'-trichlorobiphenyl co-treated with 2,5,2',5'-tetrachlorobiphenyl co-treated with 2,4,5,2',5'-pentachlorobiphenyl co-treated with 2,2',3',4,4',5-hexachlorobiphenyl co-treated with 2,4,5,2',4',5'-hexachlorobiphenyl co-treated with PCB 180] results in decreased expression of SPACA5 mRNA (PMID 25510870)
- [2,4,4'-trichlorobiphenyl co-treated with 2,5,2',5'-tetrachlorobiphenyl co-treated with 2,4,5,2',5'-pentachlorobiphenyl co-treated with 2,2',3',4,4',5-hexachlorobiphenyl co-treated with 2,4,5,2',4',5'-hexachlorobiphenyl co-treated with PCB 180] results in increased expression of SPATA13 mRNA (PMID 25510870)
- [2,4,4'-trichlorobiphenyl co-treated with 2,5,2',5'-tetrachlorobiphenyl co-treated with 2,4,5,2',5'-pentachlorobiphenyl co-treated with 2,2',3',4,4',5-hexachlorobiphenyl co-treated with 2,4,5,2',4',5'-hexachlorobiphenyl co-treated with PCB 180] results in decreased expression of SPATA19 mRNA (PMID 25510870)
- [2,4,4'-trichlorobiphenyl co-treated with 2,5,2',5'-tetrachlorobiphenyl co-treated with 2,4,5,2',5'-pentachlorobiphenyl co-treated with 2,2',3',4,4',5-hexachlorobiphenyl co-treated with 2,4,5,2',4',5'-hexachlorobiphenyl co-treated with PCB 180] results in decreased expression of SPATA20 mRNA (PMID 25510870)
- [2,4,4'-trichlorobiphenyl co-treated with 2,5,2',5'-tetrachlorobiphenyl co-treated with 2,4,5,2',5'-pentachlorobiphenyl co-treated with 2,2',3',4,4',5-hexachlorobiphenyl co-treated with 2,4,5,2',4',5'-hexachlorobiphenyl co-treated with PCB 180] results in decreased expression of SPATA45 mRNA (PMID 25510870)
- [2,4,4'-trichlorobiphenyl co-treated with 2,5,2',5'-tetrachlorobiphenyl co-treated with 2,4,5,2',5'-pentachlorobiphenyl co-treated with 2,2',3',4,4',5-hexachlorobiphenyl co-treated with 2,4,5,2',4',5'-hexachlorobiphenyl co-treated with PCB 180] results in decreased expression of SPATC1 mRNA (PMID 25510870)
- [2,4,4'-trichlorobiphenyl co-treated with 2,5,2',5'-tetrachlorobiphenyl co-treated with 2,4,5,2',5'-pentachlorobiphenyl co-treated with 2,2',3',4,4',5-hexachlorobiphenyl co-treated with 2,4,5,2',4',5'-hexachlorobiphenyl co-treated with PCB 180] results in increased expression of SPC24 mRNA (PMID 25510870)
- [2,4,4'-trichlorobiphenyl co-treated with 2,5,2',5'-tetrachlorobiphenyl co-treated with 2,4,5,2',5'-pentachlorobiphenyl co-treated with 2,2',3',4,4',5-hexachlorobiphenyl co-treated with 2,4,5,2',4',5'-hexachlorobiphenyl co-treated with PCB 180] results in increased expression of SPC25 mRNA (PMID 25510870)
- [2,4,4'-trichlorobiphenyl co-treated with 2,5,2',5'-tetrachlorobiphenyl co-treated with 2,4,5,2',5'-pentachlorobiphenyl co-treated with 2,2',3',4,4',5-hexachlorobiphenyl co-treated with 2,4,5,2',4',5'-hexachlorobiphenyl co-treated with PCB 180] results in decreased expression of SPCS2 mRNA (PMID 25510870)
